Thiamine metabolism; rn00900 Terpenoid backbone biosynthesis; rn01100 Metabolic pathways; rn01110 Biosynthesis of secondary metabolites in Acinetobacter baumannii ATCC 19606 = CIP 70.34 = JCM 6841
Subsystem of Curated model of A. baumannii ATCC 19606 (BioModels MODEL2406250008), a genome-scale metabolic model of Acinetobacter baumannii ATCC 19606 = CIP 70.34 = JCM 6841. It holds 1 reaction and 1 gene.

1. 1-Deoxy-D-xylulose-5-phosphate pyruvate-lyase (carboxylating), EC 2.2.1.7
   Pyruvate + D-Glyceraldehyde 3-phosphate => 1-Deoxy-D-xylulose 5-phosphate + CO2  (cytoplasm)
   Genes: PROKKA_01536